Schematic diagram illustrating the toxicity mechanism of MNNG in the gastric mucosa and the protection mechanism of FA against MNNG-induced gastric mucosal injury
Folic Acid Attenuates N-Methyl-N’-Nitro-N-Nitrosoguanidine-Induced Gastric Mucosal Injury in Rats. Caiting Peng, et al. Turk J Gastroenterol. 2024 Nov;35(11). PMC11562642, F5

Schematic diagram illustrating the toxicity mechanism of MNNG in the gastric mucosa and the protection mechanism of FA against MNNG-induced gastric mucosal injury. Upon exposure to MNNG, the NF-κB signaling pathway is effectively activated in the gastric mucosa of rats. This induces the transcription of NLRP3, as well as pro-inflammatory cytokines such as IL-6, IL-8, and TNF-α. Formation of the NLRP3 inflammasome and subsequent auto-catalysis of pro Caspase-1 lead to the proteolytic cleavage of pro-IL-1β and pro-IL-18, resulting in the production of mature IL-1β and IL-18, respectively, thereby exacerbating the inflammatory response. Additionally, MNNG exposure activated the PI3K/AKT pathway to augment gastric mucosal injury. Importantly, FA provides enhanced protection against MNNG-induced gastric mucosal injury by inhibiting the NF-κB/NLRP3 and PI3K/AKT pathways

Text mining of the figure suggests these Homo sapiens genes: NLRP3, PTEN, MTOR
